2-(hydroxymethyl)-3-(acetamidomethylene)succinate hydrolase
Rhea reaction RHEA:17677

Enzyme classification: EC 3.5.1.66, 2-(hydroxymethyl)-3-(acetamidomethylene)succinate hydrolase
Equation: 2-(acetamidomethylene)-3-(hydroxymethyl)succinate + 2 H2O + H(+) = 2-(hydroxymethyl)-4-oxobutanoate + acetate + NH4(+) + CO2
Left side:
- 2-(acetamidomethylene)-3-(hydroxymethyl)succinate [3-(acetamidomethylene)-2-(hydroxymethyl)succinate(2−)]: CHEBI:19418; formula C8H9NO6, charge -2; SMILES CC(=O)NC=C(C(=O)[O-])C(CO)C(=O)[O-]
- H(+) [hydron]: CHEBI:15378; formula H, charge 1; SMILES [H+]
- 2 x H2O [water]: CHEBI:15377; formula H2O, charge 0; SMILES O
Right side:
- 2-(hydroxymethyl)-4-oxobutanoate: CHEBI:58135; formula C5H7O4, charge -1; SMILES O=CCC(CO)C(=O)[O-]
- acetate: CHEBI:30089; formula C2H3O2, charge -1; SMILES CC(=O)[O-]
- NH4(+) [ammonium]: CHEBI:28938; formula H4N, charge 1; SMILES [NH4+]
- CO2 [carbon dioxide]: CHEBI:16526; formula CO2, charge 0; SMILES O=C=O
Reaction SMILES (left to right): CC(=O)NC=C(C(=O)[O-])C(CO)C(=O)[O-].[H]O[H].[H]O[H].[H+]>>O=CCC(CO)C(=O)[O-].CC(=O)[O-].[H][N+]([H])([H])[H].O=C=O
Status: approved, chemically balanced.
Gene Ontology function: GO:0047414 2-(hydroxymethyl)-3-(acetamidomethylene)succinate hydrolase activity
Cross-references: MetaCyc 3.5.1.66-RXN; KEGG R04397

Literature: PMID:3972793
